MIBiG BGC0002537: emeridone F

Organism: Aspergillus sp. (NCBI taxon 5065)
Biosynthetic class: PKS; terpene
Locus: LC537469.1, positions 1-26816. Evidence linking the locus to the compound: Heterologous expression
Annotation: completeness unknown, quality questionable.

Compounds
emeridone F: SMILES CC1(C)C(=O)C=C[C@@]2(C)[C@H]1CC[C@@]13C[C@@]4(C)C=C5C(=O)OC[C@]51[C@]1(CO1)[C@H](C4=O)[C@@]23O; bioactivity: cytotoxic at 16.84 micromolar; database ids npatlas:NPA025572

Genes, in cluster order
sptA (BCD52379.1; 293 aa, - strand): 2-oxoglutarate/Fe(II)-dependent dioxygenase SptA. predicted role: biosynthetic, additional; domains PhyH
sptB (BCD52380.1; 236 aa, + strand): terpene cyclase SptB
sptC (BCD52381.1; 255 aa, + strand): short-chain dehydrogenase/reductase SptC. predicted role: biosynthetic, additional
sptD (BCD52382.1; 327 aa, - strand): prenyltransferase SptD. predicted role: biosynthetic, additional; domains ubiA
sptE (BCD52383.1; 471 aa, - strand): flavin-dependent monooxygenase SptE. predicted role: other
sptG (BCD52384.1; 477 aa, - strand): acetyltransferase SptG. predicted role: biosynthetic, additional; domains Transferase
sptF (BCD52385.1; 285 aa, + strand): 2-oxoglutarate/Fe(II)-dependent dioxygenase SptF. predicted role: biosynthetic, additional; domains PhyH
sptN (BCD52386.1; 290 aa, + strand): 2-oxoglutarate/Fe(II)-dependent dioxygenase SptN. predicted role: biosynthetic, additional; domains PhyH
sptI (BCD52387.1; 290 aa, + strand): short-chain dehydrogenase/reductase SptI. predicted role: biosynthetic, additional; domain order PKS_KR
sptK (BCD52388.1; 867 aa, + strand): cytochrome P450 monooxygenase/hydrolase SptK. predicted role: biosynthetic, additional; domains p450
sptL (BCD52389.1; 177 aa, - strand): hypothetical protein SptL
sptM (BCD52390.1; 2430 aa, + strand): polyketide synthase SptM. predicted role: biosynthetic; domain order PKS_KS(Iterative-KS) - PKS_AT - PKS_DH - PP-binding - cMT

References: PMID 32402203, doi:10.1021/acs.joc.8b02830